Simplified TAM signaling pathways in supporting cell proliferation and survival (A) and inhibiting inflammation (B)
TAM receptor deficiency affects adult hippocampal neurogenesis. Rui Ji, et al. Metab Brain Dis. ;30(3):633-644. PMC4414696, Figure 3

Simplified TAM signaling pathways in supporting cell proliferation and survival (A) and inhibiting inflammation (B). (A) The phosphorylated TAM receptors activate phosphatidylinositol-3-kinase (PI3K) by either directly binding the p85 subunit of PI3K; or via the growth factor receptor-bound 2 (Grb2) adaptor protein to indirectly recruit and activate the PI3K, which in turn causes the phosphorylation of Akt and nuclear translocation of NF-κB, eventually leading to anti-apoptosis response and cell survival. In addition, the activation of the Grb2 adaptor protein can also recruit the son of sevenless (SOS) that subsequently activates the extracellular signal-related kinase (ERK)-signaling pathway to promote cell proliferation. (B) Activation of TAM receptors upregualtes the transcription of both suppressor of cytokine signal-ling (SOCS) 1 and 3 via interferon-α receptor (IFNAR) and transducer and activator of transcription 1 (Stat1) signal transduction pathway. As a result, the increased SOCS-1 and -3 suppress the cytokine receptor signal transduction cascades.

Possible Homo sapiens genes, matched automatically to the figure's text: GAS6, TAM, GRB2, SOCS3, SOCS1
